MNXR144338: reaction in the MetaNetX namespace

Reaction: Ribostamycin phosphate + ADP = ATP + ribostamycin
Not balanced or not checked.
Compounds:
- Ribostamycin phosphate (MNXM169009; sabiorkM:26318)
- ADP (MNXM40333; chebi:456216), C10H12N5O10P2, charge -3, SMILES NC1=NC=NC2=C1N=CN2[C@@H]1O[C@H](COP(=O)([O-])OP(=O)([O-])[O-])[C@@H](O)[C@H]1O
- ATP (MNXM3; chebi:30616), C10H12N5O13P3, charge -4, SMILES NC1=NC=NC2=C1N=CN2[C@@H]1O[C@H](COP(=O)([O-])OP(=O)([O-])OP(=O)([O-])[O-])[C@@H](O)[C@H]1O
- ribostamycin (MNXM89227; chebi:65028), C17H38N4O10, charge 4, SMILES [NH3+]C[C@H]1O[C@H](O[C@H]2[C@H](O[C@@H]3O[C@H](CO)[C@@H](O)[C@H]3O)[C@@H](O)[C@H]([NH3+])C[C@@H]2[NH3+])[C@H]([NH3+])[C@@H](O)[C@@H]1O
EC numbers: 2.7.1

The same reaction in each source database:
- SABIO-RK 11256: ATP + Ribostamycin sulfate = ADP + Ribostamycin phosphate
